Curated chemical-gene interactions, Comparative Toxicogenomics Database
Organism: Mus musculus

Interactions in context:
- the compound inhibits the reaction [Cadmium results in increased activity of CASP9 protein] (PMID 19182378)
- the compound inhibits the reaction [Cadmium results in increased activity of MAPK1 protein] (PMID 19182378)
- the compound inhibits the reaction [Cadmium results in increased activity of MAPK3 protein] (PMID 19182378)

Compound: hwanggunchungyitang (MeSH C539018)
